Pathway figure: Proposed pathway of FPP metabolism after squalene synthase inhibition
Paper: Differential Regulation of Gene Expression by Cholesterol Biosynthesis Inhibitors That Reduce (Pravastatin) or Enhance (Squalestatin 1) Nonsterol Isoprenoid Levels in Primary Cultured Mouse and Rat Hepatocytes. Elizabeth A. Rondini, et al. J Pharmacol Exp Ther. 2016 Aug;358(2):216-229. PMC4959097, F8

Caption: Proposed pathway of FPP metabolism after squalene synthase inhibition. Enzymes involved in the cholesterol biosynthetic pathway are localized to different subcellular compartments, with the production of FPP from mevalonate occurring in peroxisomes (). FPP is used either for the production of squalene by squalene synthase (SQS) or for the synthesis of nonsterol isoprenoids. In the presence of squalene synthase inhibitors (SSI), FPP accumulates and is thought to be metabolized primarily through the farnesol–farnesoic acid–dicarboxylic acid (DCA) pathway (). Farnesol-derived DCAs are then partially oxidized from the ω-carbon, producing chain-shortened (C12, C10) DCAs that are detectable in urine (; ). The enzymes involved in FPP catabolism have not been fully elucidated; however, based on mRNA gene expression changes observed after SQ1 treatment in the current study, they probably involve components of microsomal, peroxisomal, and mitochondrial oxidation. Shown is a proposed model of FPP catabolism in the presence of squalene synthase inhibitors, which extends on findings from others (; ; ; ). FPP can be dephosphorylated by phosphatidic acid phosphatase domain containing 2 (PPAPDC2) to produce farnesol, which is then sequentially oxidized to farnesal and then farnesoic acid. ADH1 and ADH7 were recently identified to catalyze the first oxidation step whereas ALDH3A2 was proposed to catalyze the second (), although ALDH1A1 is another possible candidate based on the expression changes observed in this study. Farnesoic acid is then oxidized from the ω-carbon to produce a C15 dicarboxylic acid. We identified several CYP4A orthologs induced by SQ1, which we propose catalyzes the ω-hydroxylation of farnesoic acid followed by sequential oxidation at the ω-carbon, possibly by the same enzymes involved in farnesol oxidation. The C15-DCA could then be activated by ACSL1 to its CoA derivative for transport into the peroxisome via the dicarboxylic acid transporter ABCD3 (), and then undergo one or two rounds of β-oxidation, producing C10 and C12 DCAs as well as propionyl-CoA and acetyl-CoA. The chain-shortened DCAs could either be conjugated with carnitine and exported to the mitochondria for further oxidation or processed by ACOT enzymes, producing free acids that are then eliminated from the cell. For brevity, not all of the enzyme names and/or cofactors are shown for each step. Blue-colored boxes represent orthologous genes that were identified through microarrays to be differentially higher in SQ1-treated compared with untreated controls or to Prav-treated cells (≥1.5-fold). *A number of enzymes involved in peroxisomal and mitochondrial β-oxidation were differentially higher in SQ1-treated compared with control or Prav-treated cells but were excluded for clarity (see and and text).
